Organism: Sordaria araneosa ATCC 36386
Core enzymes: HR-PKS, TC (Class1), PPPS

Genes, in cluster order
- sdnA (BAV32145.1; 367 aa, -): terpene synthase SdnA
- sdnB (BAV32146.1; 545 aa, -): cytochrome P450 monooxygenase SdnB
- sdnC (BAV32147.1; 533 aa, +): geranylgeranyl pyrophosphate synthase SdnC
- sdnD (BAV32148.1; 259 aa, -): methyltransferase SdnD
- sdnE (BAV32149.1; 517 aa, -): cytochrome P450 monooxygenase SdnE
- sdnF (BAV32150.1; 521 aa, +): cytochrome P450 monooxygenase SdnF
- sdnG (BAV32151.1; 146 aa, -): Diels-Alderase SdnG
- sdnH (BAV32152.1; 542 aa, +): cytochrome P450 monooxygenase SdnH
- sdnI (BAV32153.1; 544 aa, -): GDP-mannose 4,6-dehydratase SdnI
- sdnJ (BAV32154.1; 512 aa, +): glycosyltransferase SdnJ
- sdnK (BAV32155.1; 351 aa, +): short-chain dehydrogenase/reductase SdnK
- sdnL (BAV32156.1; 413 aa, -): trans-acting methyltransferase SdnL
- sdnM (BAV32157.1; 499 aa, -): acyltransferase SdnM
- sdnN (BAV32158.1; 432 aa, -): FAD-dependent monooxygenase SdnN
- sdnO (BAV32159.1; 3084 aa, +): polyketide synthase SdnO
- sdnP (BAV32160.1; 272 aa, +): hypothetical protein SdnP
- sdnQ (BAV32161.1; 551 aa, +): cytochrome P450 monooxygenase SdnQ
- sdnR (BAV32162.1; 547 aa, +): metallo-beta-lactamase-like hydrolase SdnR
- sdnS (BAV32163.1; 772 aa, -): transcription factor SdnS
- sdnT (BAV32164.1; 558 aa, +): cytochrome P450 monooxygenase SdnT

References: PMID 27072286, doi:10.1038/ja.2016.40

The cluster makes hypoxysordarin (FunBGCs FBGC00307).